MNXR163046: Metabolism (Formation/Degradation) of TrpAspAsp

Reaction: 2 L-aspartate + L-tryptophan = Tryptophanyl-Aspartyl-Aspartate + 2 H2O
Mass and charge balanced.
Compounds:
- L-aspartate (MNXM1364497; chebi:29991), C4H6NO4, charge -1, SMILES [NH3+][C@@H](CC(=O)[O-])C(=O)[O-]
- L-tryptophan (MNXM741553; chebi:57912), C11H12N2O2, charge 0, SMILES [NH3+][C@@H](CC1=CNC2=C1C=CC=C2)C(=O)[O-]
- Tryptophanyl-Aspartyl-Aspartate (MNXM744927; biggM:trpaspasp), C19H20N4O8, charge -2, SMILES N[C@H](CC1=CNC2=C1C=CC=C2)C(=O)N[C@@H](CC(=O)[O-])C(=O)N[C@H](CC(=O)[O-])C(=O)O
- H2O (WATER; mnx:WATER), H2O, charge 0, SMILES [H]O[H]

The same reaction in each source database:
- BiGG TRPASPASPr (Metabolism (Formation/Degradation) of TrpAspAsp): 2 L-Aspartate + L-Tryptophan = 2 H2O H2O + Tryptophanyl-Aspartyl-Aspartate
- VMH TRPASPASPr: 2 Water + Tryptophanyl-Aspartyl-Aspartate => 2 L-aspartate + L-tryptophan
